Organism: Myxococcus xanthus (strain DK1622)

Member: tRNA-cytidine(32) 2-sulfurtransferase, gene ttcA (MXAN_5980), UniProt Q1CZQ8, EC 2.8.1.-
  cytidine(32) in tRNA + S-sulfanyl-L-cysteinyl-[cysteine desulfurase] + AH2 + ATP => 2-thiocytidine(32) in tRNA + L-cysteinyl-[cysteine desulfurase] + A + AMP + diphosphate + H(+) [RHEA:57048]
  Cofactors: Mg(2+), [4Fe-4S] cluster
  Location: Cytoplasm
  Function: Catalyzes the ATP-dependent 2-thiolation of cytidine in position 32 of tRNA, to form 2-thiocytidine (s(2)C32). The sulfur atoms are provided by the cysteine/cysteine desulfurase (IscS) system.
  Evidence for the pathway: by sequence model

Pathway: tRNA modification in Myxococcus xanthus (strain DK1622).
